ultra-long-chain fatty acid omega-hydroxylase
EC 1.14.14.177
Class: Oxidoreductases > Acting on paired donors, with incorporation or reduction of molecular oxygen > With reduced flavin or flavoprotein as one donor, and incorporation of one atom of oxygen into the other donor
Systematic name: ultra-long-chain fatty acid,[reduced NADPH---hemoprotein reductase]:oxygen oxidoreductase (omega-hydroxylating)
Also called: CYP4F22 (gene name)

Reaction:
an ultra-long-chain fatty acid + [reduced NADPH---hemoprotein reductase] + O2 = an ultra-long-chain omega-hydroxy fatty acid + [oxidized NADPH---hemoprotein reductase] + H2O

Reactions in KEGG:
Fatty acid + Oxygen + [Reduced NADPH---hemoprotein reductase] <=> omega-Hydroxy fatty acid + [Oxidized NADPH---hemoprotein reductase] + H2O (R01348)
Ultra-long-chain fatty acid + [Reduced NADPH---hemoprotein reductase] + Oxygen <=> Ultra-long-chain omega-hydroxy fatty acid + [Oxidized NADPH---hemoprotein reductase] + H2O (R12714)

Substrates:
ultra-long-chain fatty acid; [reduced NADPH---hemoprotein reductase]; O2

Products:
ultra-long-chain omega-hydroxy fatty acid; [oxidized NADPH---hemoprotein reductase]; H2O

Comment:
The enzyme, which is expressed in the epidermis of mammals, catalyses the omega-hydroxylation of ultra-long-chain fatty acids (C28 to C36). The products are incorporated into acylceramides, epidermis-specific ceramide species that are very important for skin barrier formation.

Orthologs:
ultra-long-chain fatty acid omega-hydroxylase (CYP4F22, K17731): human CYP4F22

History:
EC 1.14.14.177 created 2021

References:
Ohno Y et al. Essential role of the cytochrome P450 CYP4F22 in the production of acylceramide, the key lipid for skin permeability barrier formation. Proc Natl Acad Sci U S A 112:7707-12 (2015) PMID:26056268
